Biosynthesis of amicoumacins D, amicoumacins E, lipoamides D, lipoamides E and 1 more in Bacillus  subtilis  fmb60 (part 6 of 10)

Organism: Bacillus  subtilis  fmb60 (NCBI taxon 1423)
Biosynthetic class: NRPS, Type I; PKS, Type I
Locus: LYMC01000002.1. Evidence linking the locus to the compound: Heterologous expression [doi:10.3390/molecules26071892, PMID 33810551]
Annotation: completeness complete, quality high, entry pending.

The predicted BGCs had seq. similarity with the BGC of B. subtilis subsp. inaquosorum KCTC 13,429 (91%) and the biosynthetic genes of xenocoumcin (28%). GenBank = OEI73253.1 - OEI73267.1

Compounds
- amicoumacins D: C21H28N2O7, 420.1900 Da; SMILES O=C1OC(C(CC(C)C)NC(C(C(C(CC2)NC2=O)O)O)=O)CC3=C1C(O)=CC=C3; structure evidence: NMR [doi:10.3390/molecules26071892]
- amicoumacins E: C26H34N2O9, 518.2300 Da; SMILES O=C1OC(C(CC(C)C)NC(C(C(C2NC(C)C(OC(C)=O)(C)C23)OC3=O)O)=O)CC4=C1C(O)=CC=C4; structure evidence: NMR [doi:10.3390/molecules26071892]
- lipoamides D: C17H32N2O4, 328.2400 Da; SMILES OC(C(CC(N)=O)NC(CCCCCCCCC(C)CC)=O)=O; structure evidence: NMR [doi:10.3390/molecules26071892]
- lipoamides E: C16H30N2O4, 314.2200 Da; SMILES OC(C(CC(N)=O)NC(CCCCCCCC(C)CC)=O)=O; structure evidence: NMR [doi:10.3390/molecules26071892]
- lipoamides F: C18H34N2O4, 342.2500 Da; SMILES OC(C(CC(N)=O)NC(CCCCCCCCCC(C)CC)=O)=O; structure evidence: NMR [doi:10.3390/molecules26071892]

- BG616_10515 (OEI74615.1): hypothetical protein
- BG616_10520 (OEI74616.1): spore protein
- BG616_10525 (OEI74617.1): hypothetical protein
- BG616_10530 (OEI74618.1): Holliday junction resolvase RecU
- BG616_10535 (OEI74619.1): peptidase
- BG616_10540 (OEI74620.1): hypothetical protein
- BG616_10545 (OEI74621.1): endonuclease III
- BG616_10550 (OEI74622.1): DNA replication protein DnaD
- BG616_10555 (OEI74623.1): asparagine--tRNA ligase
- BG616_10560 (OEI74624.1): aspartate aminotransferase. predicted role: biosynthetic, additional; domain order Aminotran_1_2
- BG616_10565 (OEI74625.1): hypothetical protein
- BG616_10570 (OEI74626.1): DUF4264 domain-containing protein
- BG616_10575 (OEI74627.1): ATP-dependent helicase DinG
- BG616_10580 (OEI74628.1): aspartate 1-decarboxylase
- BG616_10585 (OEI74629.1): pantoate--beta-alanine ligase
- BG616_10590 (OEI74630.1): 3-methyl-2-oxobutanoate hydroxymethyltransferase
- BG616_10595 (OEI74631.1): bifunctional biotin--[acetyl-CoA-carboxylase] synthetase/biotin operon repressor
- BG616_10600 (OEI74632.1): CCA tRNA nucleotidyltransferase
- BG616_10605 (OEI74633.1): N-acetyl-alpha-D-glucosaminyl L-malate synthase BshA. predicted role: biosynthetic, additional; domains Glycos_transf_1
- BG616_10610 (OEI74634.1): bacillithiol biosynthesis deacetylase BshB1. predicted role: biosynthetic, additional; domains PIG-L
- BG616_10615 (OEI74635.1): methylglyoxal synthase
- BG616_10620 (OEI74636.1): 4-hydroxy-tetrahydrodipicolinate reductase
- BG616_10625 (OEI74637.1): nucleotide pyrophosphohydrolase
- BG616_10630 (OEI74638.1): hypothetical protein
- BG616_10635 (OEI74639.1): sporulation protein YpjB
- BG616_10640 (OEI74640.1): hypothetical protein
- BG616_10645 (OEI74641.1): cytochrome C oxidase Cbb3
- BG616_10650 (OEI74642.1): cytochrome b6
- BG616_10655 (OEI74643.1): menaquinol-cytochrome C reductase
- BG616_10660 (OEI74644.1): hypothetical protein
- BG616_10665 (OEI74645.1): hypothetical protein
- BG616_10670 (OEI74646.1): hypothetical protein. predicted role: other
- BG616_10675 (OEI74647.1): 3-phosphoshikimate 1-carboxyvinyltransferase
- BG616_10680 (OEI74648.1): prephenate dehydrogenase
- BG616_10685 (OEI74649.1): histidinol-phosphate transaminase. predicted role: biosynthetic, additional; domain order Aminotran_1_2
- BG616_10690 (OEI74650.1): tryptophan synthase subunit alpha
- BG616_10695 (OEI74651.1): tryptophan synthase subunit beta. predicted role: biosynthetic, additional; domains PALP
- BG616_10700 (OEI74652.1): N-(5'-phosphoribosyl)anthranilate isomerase
- BG616_10705 (OEI74653.1): indole-3-glycerol phosphate synthase
- BG616_10710 (OEI74654.1): anthranilate phosphoribosyltransferase
- BG616_10715 (OEI74655.1): anthranilate synthase component I. predicted role: biosynthetic, additional
- BG616_10720 (OEI74656.1): chorismate mutase
- BG616_10725 (OEI74657.1): 3-dehydroquinate synthase. predicted role: biosynthetic, additional; domains Fe-ADH, DHQ_synthase
- BG616_10730 (OEI74658.1): chorismate synthase
- BG616_10735 (OEI74659.1): chemotaxis protein
- BG616_10740 (OEI74660.1): hypothetical protein
- BG616_10745 (OEI74661.1): nucleoside-diphosphate kinase
- BG616_10750 (OEI76633.1): heptaprenyl diphosphate synthase component II. predicted role: biosynthetic, additional
- BG616_10755 (OEI74662.1): bifunctional demethylmenaquinone methyltransferase/2-methoxy-6-polyprenyl-1,4-benzoquinol methylase. predicted role: biosynthetic, additional; domains PCMT
- BG616_10760 (OEI74663.1): heptaprenyl diphosphate synthase
- BG616_10765 (OEI74664.1): transcription attenuation protein MtrB
- BG616_10770 (OEI74665.1): GTP cyclohydrolase I FolE
- BG616_10775 (OEI74666.1): DNA-binding protein. predicted role: other
- BG616_10780 (OEI74667.1): stage IV sporulation protein A
- BG616_10785 (OEI74668.1): hypothetical protein
- BG616_10790 (OEI74669.1): hypothetical protein
- BG616_10795 (OEI74670.1): glycerol-3-phosphate dehydrogenase
- BG616_10800 (OEI74671.1): ribosome biogenesis GTPase Der. predicted role: other
- BG616_10805 (OEI74672.1): hypothetical protein
- BG616_10810 (OEI74673.1): hypothetical protein
- BG616_10815 (OEI74674.1): hypothetical protein
- BG616_10820 (OEI74675.1): YpzI family protein
- BG616_10825 (OEI74676.1): type 2 isopentenyl-diphosphate Delta-isomerase
- BG616_10830 (OEI74677.1): 30S ribosomal protein S1
- BG616_10835 (OEI74678.1): cytidylate kinase
- BG616_10840 (OEI74679.1): hypothetical protein
- BG616_10845 (OEI74680.1): hypothetical protein
- BG616_10850 (OEI74681.1): germination protein YpeB
- BG616_10855 (OEI74682.1): spore cortex-lytic enzyme
- BG616_10860 (OEI74683.1): protease
- BG616_10865 (OEI74684.1): hypothetical protein. predicted role: biosynthetic, additional; domains Pyr_redox_2
- BG616_10870 (OEI74685.1): glutamate dehydrogenase
- BG616_10875 (OEI74686.1): adaptor protein
- BG616_10880 (OEI74687.1): hypothetical protein. predicted role: biosynthetic, additional; domains Metallophos_2
- BG616_10885 (OEI74688.1): hypothetical protein
- BG616_10890 (OEI74689.1): hypothetical protein
- BG616_10895 (OEI74690.1): CAAX protease. predicted role: biosynthetic, additional; domains Abi
- BG616_10900 (OEI74691.1): ATP-dependent DNA helicase. predicted role: other
- BG616_10905 (OEI76634.1): hypothetical protein
- BG616_10910 (OEI74692.1): ferredoxin. predicted role: other
- BG616_10915 (OEI74693.1): riboflavin transporter FmnP
- BG616_10920 (OEI74694.1): phosphoglycerate dehydrogenase. predicted role: biosynthetic, additional; domains 2-Hacid_dh_C
- BG616_10925 (OEI74695.1): 3-dehydroquinate dehydratase
- BG616_10930 (OEI74696.1): sigma-X negative effector
- BG616_10935 (OEI74697.1): RNA polymerase sigma factor SigX. predicted role: regulatory
- BG616_10940 (OEI74698.1): PAS domain-containing sensor histidine kinase. predicted role: regulatory
- BG616_10945 (OEI74699.1): DNA-binding response regulator. predicted role: regulatory
- BG616_10950 (OEI74700.1): c-type cytochrome biogenesis protein CcsB
- BG616_10955 (OEI74701.1): cytochrome C biogenesis protein
- BG616_10960 (OEI74702.1): thiol-disulfide oxidoreductase. predicted role: other
- BG616_10965 (OEI74703.1): pseudouridine synthase. predicted role: biosynthetic, additional
- BG616_10970 (OEI74704.1): spore maturation protein
- BG616_10975 (OEI74705.1): spore maturation protein
- BG616_10980 (OEI74706.1): D-alanyl-D-alanine carboxypeptidase
- BG616_10985 (OEI74707.1): hypothetical protein
- BG616_10990 (OEI74708.1): SMC-Scp complex subunit ScpB
- BG616_10995 (OEI76635.1): segregation/condensation protein A
- BG616_11000 (OEI74709.1): hypothetical protein
- BG616_11005 (OEI74710.1): reductase
- BG616_11010 (OEI74711.1): 6,7-dimethyl-8-ribityllumazine synthase
- BG616_11015 (OEI74712.1): bifunctional 3,4-dihydroxy-2-butanone 4-phosphate synthase/GTP cyclohydrolase II
- BG616_11020 (OEI74713.1): riboflavin synthase subunit alpha
- BG616_11025 (OEI74714.1): riboflavin biosynthesis protein RibD. predicted role: biosynthetic, additional
- BG616_11030 (OEI74715.1): hypothetical protein
- BG616_11035 (OEI74716.1): signal peptidase I
- BG616_11040 (OEI74717.1): hypothetical protein
- BG616_11045 (OEI74718.1): alkaline phosphatase. predicted role: other
- BG616_11050 (OEI74719.1): spore gernimation protein
- BG616_11055 (OEI76636.1): peptidylprolyl isomerase
- BG616_11060 (OEI74720.1): hypothetical protein
- BG616_11065 (OEI76637.1): diaminopimelate decarboxylase. predicted role: biosynthetic, additional; domains Orn_DAP_Arg_deC, Orn_Arg_deC_N
- BG616_11070 (OEI74721.1): stage V sporulation protein AF
- BG616_11075 (OEI74722.1): stage V sporulation protein AE
- BG616_11080 (OEI74723.1): stage V sporulation protein AE
- BG616_11085 (OEI74724.1): stage V sporulation protein AD
- BG616_11090 (OEI74725.1): stage V sporulation protein AC
- BG616_11095 (OEI74726.1): stage V sporulation protein AB
- BG616_11100 (OEI74727.1): stage V sporulation protein AA
- BG616_11105 (OEI74728.1): RNA polymerase sigma-F factor
- BG616_11110 (OEI74729.1): anti-sigma F factor
- BG616_11115 (OEI74730.1): anti-sigma F factor antagonist
- BG616_11120 (OEI76638.1): D-alanyl-D-alanine carboxypeptidase
- BG616_11125 (OEI74731.1): purine-nucleoside phosphorylase
- BG616_11130 (OEI74732.1): phosphopentomutase
- BG616_11135 (OEI74733.1): site-specific tyrosine recombinase XerD. predicted role: other
- BG616_11140 (OEI74734.1): hypothetical protein
- BG616_11145 (OEI74735.1): transcriptional repressor. predicted role: regulatory
- BG616_11150 (OEI74736.1): stage II sporulation protein M
- BG616_11155 (OEI74737.1): hypothetical protein
- BG616_11160 (OEI74738.1): NAD-dependent malic enzyme 1. predicted role: biosynthetic, additional; domains 2-Hacid_dh_C
- BG616_11165 (OEI74739.1): Na+/H+ antiporter NhaC
- BG616_11170 (OEI74740.1): aspartate ammonia-lyase. predicted role: biosynthetic, additional
- BG616_11175 (OEI74741.1): L-asparaginase 1
- BG616_11180 (OEI74742.1): transcriptional regulator
- BG616_11185 (OEI74743.1): TIGR00375 family protein
- BG616_11190 (OEI74744.1): ADP-ribose pyrophosphatase
- BG616_11195 (OEI74745.1): cell division protein
- BG616_11200 (OEI74746.1): oxidoreductase. predicted role: biosynthetic, additional
- BG616_11205 (OEI74747.1): hypothetical protein
- BG616_11210 (OEI74748.1): hypothetical protein. predicted role: biosynthetic, additional; domains PF00561, Peptidase_S9
- BG616_11215 (OEI74749.1): hypothetical protein
- BG616_11220 (OEI74750.1): hypothetical protein
- BG616_11225 (OEI74751.1): GNAT family N-acetyltransferase
- BG616_11230 (OEI74752.1): hypothetical protein
- BG616_11235 (OEI74753.1): GNAT family N-acetyltransferase
- BG616_11240 (OEI74754.1): hypothetical protein
- polYB (BG616_11245, OEI74755.1): DNA polymerase IV
- BG616_11250 (OEI74756.1): hypothetical protein
- BG616_11255 (OEI74757.1): transporter. predicted role: transport
- BG616_11260 (OEI74758.1): hypothetical protein
- BG616_11265: hypothetical protein
- BG616_11270 (OEI74759.1): type I pantothenate kinase
- BG616_11275: D-serine ammonia-lyase
- BG616_11280 (OEI74760.1): oxidoreductase. predicted role: biosynthetic, additional
- BG616_11285 (OEI74761.1): MBL fold metallo-hydrolase. predicted role: biosynthetic, additional
- BG616_11290 (OEI74762.1): pyrroline-5-carboxylate reductase
- BG616_11295 (OEI74763.1): hypothetical protein. predicted role: biosynthetic, additional
- BG616_11300 (OEI74764.1): NADPH dehydrogenase NamA. predicted role: biosynthetic, additional
- BG616_11305 (OEI74765.1): hypothetical protein. predicted role: biosynthetic, additional; domains Abhydrolase_6, PF00561
- BG616_11310 (OEI74766.1): 50S ribosomal protein L33
- BG616_11315 (OEI74767.1): ribonuclease Z
- BG616_11320 (OEI74768.1): glucose-6-phosphate dehydrogenase
- BG616_11325 (OEI74769.1): phosphogluconate dehydrogenase (NADP(+)-dependent, decarboxylating). predicted role: biosynthetic, additional
- BG616_11330 (OEI74770.1): DNA polymerase IV
- BG616_11335 (OEI76639.1): hypothetical protein
- BG616_11340 (OEI74771.1): OxaA precursor
- BG616_11345 (OEI74772.1): hypothetical protein
- BG616_11350 (OEI74773.1): hypothetical protein. predicted role: biosynthetic, additional; domains Peptidase_M42
- BG616_11355 (OEI74774.1): methylmalonyl-CoA carboxyltransferase. predicted role: biosynthetic, additional
- BG616_11360 (OEI74775.1): methylmalonyl-CoA epimerase
- BG616_11365 (OEI74776.1): hypothetical protein
- BG616_11370 (OEI74777.1): L,D-transpeptidase
- BG616_11375 (OEI74778.1): hypothetical protein
- BG616_11380 (OEI74779.1): peptide ABC transporter ATP-binding protein. predicted role: transport
- BG616_11385 (OEI74780.1): arginine ABC transporter permease. predicted role: transport
- BG616_11390 (OEI74781.1): ABC transporter substrate-binding protein. predicted role: biosynthetic, additional
- BG616_11395 (OEI74782.1): hypothetical protein
- BG616_11400 (OEI76640.1): lipid kinase
- BG616_11405 (OEI74783.1): multidrug MFS transporter. predicted role: transport
- BG616_11410 (OEI74784.1): multidrug transporter. predicted role: regulatory
- BG616_11415 (OEI74785.1): branched-chain alpha-keto acid dehydrogenase subunit E2
- BG616_11420 (OEI74786.1): 2-oxoisovalerate dehydrogenase. predicted role: biosynthetic, additional
- BG616_11425 (OEI74787.1): 2-oxoisovalerate dehydrogenase
- BG616_11430 (OEI74788.1): dihydrolipoyl dehydrogenase. predicted role: biosynthetic, additional; domains Pyr_redox_2
- BG616_11435 (OEI74789.1): butyrate kinase
- BG616_11440 (OEI74790.1): leucine dehydrogenase
- BG616_11445 (OEI74791.1): phosphate butyryltransferase
- BG616_11450 (OEI74792.1): sigma-54-dependent Fis family transcriptional regulator. predicted role: regulatory
- BG616_11455 (OEI74793.1): hypothetical protein
- BG616_11460 (OEI74794.1): methylisocitrate lyase. predicted role: biosynthetic, additional; domains phosphonates, phosphonatesMeIsocitrateLyase, PEP_mutase
- BG616_11465 (OEI74795.1): 2-methylcitrate dehydratase
- BG616_11470 (OEI74796.1): citrate synthase 3
- BG616_11475 (OEI74797.1): acyl-CoA dehydrogenase. predicted role: biosynthetic, additional; domains Acyl-CoA_dh_N, Acyl-CoA_dh_M, Acyl-CoA_dh_1
- BG616_11480 (OEI74798.1): 3-hydroxybutyryl-CoA dehydrogenase. predicted role: biosynthetic, additional
- BG616_11485 (OEI74799.1): acetyl-CoA acetyltransferase. predicted role: biosynthetic, additional; domains ketoacyl-synt
- BG616_11490 (OEI74800.1): hypothetical protein
- BG616_11495 (OEI74801.1): hypothetical protein
- BG616_11500 (OEI76641.1): hypothetical protein
- BG616_11505 (OEI74802.1): hypothetical protein
- BG616_11510 (OEI74803.1): NADH-dependent flavin oxidoreductase. predicted role: biosynthetic, additional
- BG616_11515 (OEI74804.1): hypothetical protein
- BG616_11520 (OEI74805.1): hypothetical protein
- BG616_11525 (OEI74806.1): sporulation transcription factor Spo0A. predicted role: regulatory
- BG616_11530 (OEI76642.1): hypothetical protein
- BG616_11535 (OEI74807.1): SpoIVB peptidase
- BG616_11540 (OEI74808.1): DNA repair protein RecN
- BG616_11545 (OEI74809.1): arginine repressor
- BG616_11550 (OEI74810.1): RNA methyltransferase
- BG616_11555 (OEI74811.1): 1-deoxy-D-xylulose-5-phosphate synthase. predicted role: biosynthetic, additional; domains DXP_synthase_N
- BG616_11560 (OEI74812.1): farnesyl-diphosphate synthase. predicted role: biosynthetic, additional
- BG616_11565 (OEI74813.1): exodeoxyribonuclease VII small subunit
- BG616_11570 (OEI74814.1): exodeoxyribonuclease VII large subunit
- BG616_11575 (OEI74815.1): bifunctional methylenetetrahydrofolate dehydrogenase/methenyltetrahydrofolate cyclohydrolase
- BG616_11580 (OEI74816.1): N utilization substance protein B
- BG616_11585 (OEI74817.1): hypothetical protein
- BG616_11590 (OEI74818.1): acetyl-CoA carboxylase biotin carboxylase subunit. predicted role: biosynthetic, additional; domains RimK, ATP-grasp, Dala_Dala_lig_C, ATP-grasp_3
- BG616_11595 (OEI74819.1): acetyl-CoA carboxylase, biotin carboxyl carrier protein
- BG616_11600 (OEI74820.1): stage III sporulation protein AH
- BG616_11605 (OEI74821.1): stage III sporulation protein AG
- BG616_11610 (OEI74822.1): stage III sporulation protein AF
- BG616_11615 (OEI74823.1): stage III sporulation protein AE
- BG616_11620 (OEI76643.1): stage III sporulation protein AD
- BG616_11625 (OEI74824.1): stage III sporulation protein AC
- BG616_11630: stage III sporulation protein SpoAB
- BG616_11635 (OEI74825.1): stage III sporulation protein AA
- BG616_11640 (OEI74826.1): hypothetical protein
- BG616_11645 (OEI74827.1): elongation factor P
- BG616_11650 (OEI74828.1): Xaa-Pro dipeptidase. predicted role: biosynthetic, additional
- BG616_11655 (OEI74829.1): type II 3-dehydroquinate dehydratase
- BG616_11660 (OEI74830.1): hypothetical protein
- BG616_11665 (OEI74831.1): hypothetical protein
- BG616_11670 (OEI74832.1): hypothetical protein
- BG616_11675 (OEI74833.1): hypothetical protein
- BG616_11680 (OEI74834.1): manganese transport transcriptional regulator
- BG616_11685 (OEI74835.1): octanoyltransferase
- BG616_11690 (OEI74836.1): rhodanese-like domain-containing protein. predicted role: biosynthetic, additional
- BG616_11695 (OEI74837.1): glycine dehydrogenase (aminomethyl-transferring). predicted role: biosynthetic, additional; domains Aminotran_5
- BG616_11700 (OEI74838.1): glycine dehydrogenase (aminomethyl-transferring). predicted role: biosynthetic, additional; domains Aminotran_5
- BG616_11705 (OEI74839.1): glycine cleavage system protein T
- BG616_11710 (OEI74840.1): ATP-dependent helicase. predicted role: other
- BG616_11715 (OEI74841.1): hypothetical protein
- BG616_11720 (OEI74842.1): protein sinI
- BG616_11725 (OEI74843.1): transcriptional regulator. predicted role: other
- BG616_11730 (OEI74844.1): spore coat protein
- BG616_11735 (OEI74845.1): signal peptidase I
- BG616_11740 (OEI74846.1): amyloid fiber anchoring/assembly protein TapA
- BG616_11745 (OEI74847.1): hypothetical protein
- BG616_11750 (OEI74848.1): YqzE family protein
- BG616_11755 (OEI74849.1): competence protein ComG
- BG616_11760 (OEI74850.1): competence protein ComG
- BG616_11765 (OEI74851.1): competence protein ComG
- BG616_11770 (OEI74852.1): competence protein ComG
- BG616_11775 (OEI74853.1): competence protein ComG
- BG616_11780 (OEI74854.1): competence protein ComG
- BG616_11785 (OEI74855.1): competence protein ComG
- BG616_11790: hypothetical protein
- BG616_11795 (OEI74856.1): CBS domain-containing protein
- BG616_11800 (OEI74857.1): magnesium transporter
- BG616_11805 (OEI76644.1): hypothetical protein. predicted role: other
- BG616_11810 (OEI74858.1): RsbT co-antagonist protein RsbRD
- BG616_11820 (OEI74859.1): transcriptional regulator
- BG616_11825 (OEI74860.1): hypothetical protein
- BG616_11830 (OEI74861.1): hypothetical protein. predicted role: biosynthetic, additional
- BG616_11835 (OEI74862.1): DUF2759 domain-containing protein
- BG616_11840 (OEI74863.1): hypothetical protein
- BG616_11845 (OEI74864.1): hypothetical protein
- BG616_11850 (OEI74865.1): hypothetical protein
- BG616_11855 (OEI74866.1): hypothetical protein
- BG616_11860 (OEI74867.1): glucokinase. predicted role: other
- BG616_11865 (OEI74868.1): hypothetical protein
- BG616_11870 (OEI74869.1): rhomboid family intramembrane serine protease
- BG616_11875 (OEI74870.1): hypothetical protein
- BG616_11880 (OEI74871.1): 5-formyltetrahydrofolate cyclo-ligase
- BG616_11885 (OEI74872.1): 50S ribosomal protein L33
- BG616_11890 (OEI74873.1): glycosyltransferase. predicted role: biosynthetic, additional; domains Glycos_transf_1
- BG616_11895 (OEI74874.1): hypothetical protein
- BG616_11900 (OEI74875.1): hypothetical protein
- BG616_11905 (OEI74876.1): hypothetical protein
- BG616_11910 (OEI74877.1): phosphate ABC transporter ATP-binding protein. predicted role: transport
- BG616_11915 (OEI74878.1): phosphate ABC transporter ATP-binding protein. predicted role: transport
- BG616_11920 (OEI74879.1): phosphate ABC transporter, permease protein PstA. predicted role: transport
- BG616_11925 (OEI74880.1): phosphate ABC transporter permease subunit PstC
- BG616_11930 (OEI74881.1): phosphate-binding protein
- BG616_11935 (OEI74882.1): penicillin-binding protein
- BG616_11940 (OEI74883.1): hypothetical protein
- BG616_11945 (OEI74884.1): superoxide dismutase
- BG616_11950 (OEI74885.1): hypothetical protein
- BG616_11955 (OEI74886.1): hypothetical protein
- BG616_11960 (OEI74887.1): hypothetical protein
- BG616_11965 (OEI74888.1): 4-hydroxy-3-methylbut-2-en-1-yl diphosphate synthase
- BG616_11970 (OEI74889.1): hypothetical protein
- BG616_11975 (OEI74890.1): hypothetical protein
- BG616_11980 (OEI74891.1): transcriptional repressor. predicted role: regulatory
- BG616_11985 (OEI74892.1): hypothetical protein
- BG616_11990 (OEI74893.1): tRNA methyltransferase
- BG616_11995 (OEI74894.1): deoxyribonuclease IV
- BG616_12000 (OEI74895.1): DEAD/DEAH box helicase. predicted role: other
- BG616_12005 (OEI74896.1): hypothetical protein
- BG616_12010 (OEI74897.1): 4-hydroxy-3-methylbut-2-enyl diphosphate reductase
- BG616_12015 (OEI74898.1): Nif3-like dinuclear metal center hexameric protein
- BG616_12020 (OEI74899.1): SAM-dependent methyltransferase
- BG616_12025 (OEI74900.1): cytochrome C'
- BG616_12030 (OEI74901.1): RNA polymerase sigma factor RpoD
- BG616_12035 (OEI74902.1): DNA primase
- BG616_12040 (OEI74903.1): hypothetical protein
- BG616_12045 (OEI74904.1): phosphoenolpyruvate synthase regulatory protein
- BG616_12050 (OEI74905.1): transcriptional repressor CcpN
- BG616_12055 (OEI74906.1): glycine--tRNA ligase subunit beta
- BG616_12060 (OEI76645.1): glycine--tRNA ligase subunit alpha
- BG616_12065 (OEI74907.1): DNA repair protein RecO
- BG616_12070 (OEI74908.1): YqzL family protein
- BG616_12075 (OEI74909.1): GTPase Era. predicted role: other
- BG616_12080 (OEI74910.1): cytidine deaminase
- BG616_12085 (OEI74911.1): UDP kinase
- BG616_12090 (OEI74912.1): rRNA maturation RNase YbeY
- BG616_12095: hypothetical protein
- BG616_12100 (OEI74913.1): hypothetical protein
- BG616_12105 (OEI74914.1): phosphate starvation-inducible protein PhoH
- BG616_12110 (OEI74915.1): sporulation protein YqfD
- BG616_12115 (OEI74916.1): sporulation protein YqfC
- BG616_12120 (OEI74917.1): hypothetical protein
- BG616_12125 (OEI74918.1): hypothetical protein
- BG616_12130 (OEI74919.1): hypothetical protein
- BG616_12135 (OEI74920.1): hypothetical protein
- BG616_12140 (OEI74921.1): 30S ribosomal protein S21
- BG616_12145 (OEI74922.1): hypothetical protein
- BG616_12150 (OEI74923.1): tRNA (N(6)-L-threonylcarbamoyladenosine(37)-C(2))- methylthiotransferase MtaB. predicted role: biosynthetic, additional; domains PF04055
- BG616_12155 (OEI74924.1): 16S rRNA (uracil(1498)-N(3))-methyltransferase
- BG616_12160 (OEI74925.1): ribosomal protein L11 methyltransferase. predicted role: biosynthetic, additional; domains PCMT
- BG616_12165 (OEI74926.1): molecular chaperone DnaJ
- BG616_12170 (OEI74927.1): molecular chaperone DnaK
- BG616_12175 (OEI74928.1): nucleotide exchange factor GrpE
- BG616_12180 (OEI74929.1): heat-inducible transcriptional repressor HrcA
- BG616_12185 (OEI74930.1): coproporphyrinogen III oxidase. predicted role: biosynthetic, additional; domains PF04055
- BG616_12190 (OEI74931.1): elongation factor 4. predicted role: biosynthetic, additional
- BG616_12195 (OEI74932.1): hypothetical protein
- BG616_12200 (OEI74933.1): stage II sporulation protein P
- BG616_12205 (OEI74934.1): GPR endopeptidase
- BG616_12210 (OEI74935.1): 30S ribosomal protein S20
- BG616_12215 (OEI74936.1): DNA polymerase III subunit delta
- BG616_12220 (OEI74937.1): YqzM family protein
- BG616_12225 (OEI74938.1): DNA internalization-related competence protein ComEC/Rec2
- BG616_12230 (OEI74939.1): ComE operon protein 2
- BG616_12235 (OEI74940.1): competence protein ComE
- BG616_12240 (OEI74941.1): late competence protein ComER
- BG616_12245 (OEI74942.1): methyltransferase. predicted role: biosynthetic, additional; domain order oMT
- BG616_12250 (OEI74943.1): ribosome silencing factor
- BG616_12255 (OEI74944.1): phosphohydrolase
- BG616_12260 (OEI74945.1): nicotinic acid mononucleotide adenylyltransferase. predicted role: biosynthetic, additional; domains CTP_transf_like
- BG616_12265 (OEI74946.1): RNA-binding protein
- BG616_12270 (OEI74947.1): shikimate dehydrogenase
- BG616_12275 (OEI74948.1): ribosome biogenesis GTPase YqeH
- BG616_12280 (OEI76646.1): hypothetical protein
- BG616_12285 (OEI74949.1): sporulation protein
- BG616_12290 (OEI74950.1): hypothetical protein
- BG616_12295 (OEI74951.1): hypothetical protein
- BG616_12300: hypothetical protein
- BG616_12305 (OEI76647.1): hypothetical protein
- BG616_12310 (OEI74952.1): sporulation protein
- BG616_12315 (OEI76648.1): sporulation sigma factor SigK
- BG616_12320 (OEI74953.1): hypothetical protein
- BG616_12325 (OEI74954.1): fumarate hydratase, class II. predicted role: biosynthetic, additional
- BG616_12330 (OEI74955.1): LysR family transcriptional regulator. predicted role: regulatory
- BG616_12335 (OEI74956.1): UDP-glucosyltransferase. predicted role: biosynthetic, additional; domains MGT
- BG616_12340 (OEI74957.1): N-hydroxyarylamine O-acetyltransferase
- BG616_12345 (OEI74958.1): multidrug MFS transporter. predicted role: transport
- BG616_12350 (OEI74959.1): hypothetical protein. predicted role: transport
- BG616_12355 (OEI74960.1): hypothetical protein. predicted role: biosynthetic, additional
- BG616_12360 (OEI74961.1): flavodoxin
- BG616_12365 (OEI74962.1): LysR family transcriptional regulator. predicted role: regulatory
- BG616_12370 (OEI74963.1): beta-mannosidase
- BG616_12375 (OEI74964.1): aspartate phosphatase
- BG616_12380 (OEI74965.1): hypothetical protein
- BG616_12385 (OEI74966.1): hypothetical protein
- BG616_12390 (OEI74967.1): hypothetical protein
- BG616_12395 (OEI74968.1): hypothetical protein
- BG616_12400 (OEI74969.1): tRNA-Val4
- BG616_12405 (OEI74970.1): hypothetical protein
- BG616_12410: N-acetylmuramoyl-L-alanine amidase
- BG616_12415: hypothetical protein
- BG616_12420 (OEI74971.1): hypothetical protein
- BG616_12425 (OEI74972.1): hypothetical protein
- BG616_12430: hypothetical protein
- BG616_12435 (OEI74973.1): hypothetical protein
- BG616_12440 (OEI74974.1): hypothetical protein
- BG616_12445: hypothetical protein
- BG616_12450: hypothetical protein
- BG616_12455 (OEI74975.1): hypothetical protein
- BG616_12460 (OEI74976.1): hypothetical protein
- BG616_12465 (OEI74977.1): acetylxylan esterase
- BG616_12470 (OEI74978.1): DNA-binding protein
- BG616_12475 (OEI74979.1): hypothetical protein
- BG616_12480: ImmA/IrrE family metallo-endopeptidase
- BG616_12485 (OEI74980.1): hypothetical protein
- BG616_12490 (OEI74981.1): hypothetical protein
- BG616_12495 (OEI74982.1): hypothetical protein
- BG616_12500 (OEI74983.1): hypothetical protein. predicted role: biosynthetic, additional
- BG616_12505: hypothetical protein. predicted role: biosynthetic, additional
- BG616_12510 (OEI74984.1): sulfurtransferase. predicted role: biosynthetic, additional
- BG616_12515 (OEI74985.1): hypothetical protein
- BG616_12520 (OEI74986.1): cytoplasmic protein
- BG616_12525 (OEI74987.1): hypothetical protein
- BG616_12530: NTP pyrophosphohydrolase
- BG616_12535 (OEI74988.1): BltR family transcriptional regulator. predicted role: regulatory
- BG616_12540 (OEI74989.1): multidrug MFS transporter. predicted role: transport
- BG616_12545 (OEI74990.1): spermidine acetyltransferase
- BG616_12550 (OEI74991.1): (2Fe-2S)-binding protein
- BG616_12555 (OEI74992.1): xanthine dehydrogenase
- BG616_12560 (OEI74993.1): aldehyde oxidase. predicted role: biosynthetic, additional
- BG616_12565 (OEI74994.1): xanthine dehydrogenase. predicted role: biosynthetic, additional; domains NTP_transf_3
- BG616_12570 (OEI74995.1): xanthine dehydrogenase
- BG616_12575 (OEI76649.1): hypothetical protein
- BG616_12580 (OEI74996.1): hypothetical protein
- BG616_12585 (OEI74997.1): hypothetical protein
- BG616_12590 (OEI74998.1): oxidoreductase. predicted role: biosynthetic, additional; domains Pyr_redox_2
- BG616_12595 (OEI74999.1): cation transporter
- BG616_12600 (OEI75000.1): LacI family transcriptional regulator. predicted role: regulatory
- BG616_12605 (OEI75001.1): sugar ABC transporter substrate-binding protein. predicted role: biosynthetic, additional
- BG616_12610 (OEI75002.1): ABC transporter permease. predicted role: transport
- BG616_12615 (OEI75003.1): ABC transporter permease. predicted role: transport
- BG616_12620 (OEI75004.1): galactoside permease
- BG616_12625 (OEI75005.1): sucrose-6-phosphate hydrolase
- BG616_12630 (OEI75006.1): isochorismatase. predicted role: biosynthetic, additional
- BG616_12635 (OEI75007.1): hypothetical protein
- BG616_12640 (OEI75008.1): hypothetical protein
- BG616_12645 (OEI75009.1): aminoglycoside adenylyltransferase
- BG616_12650 (OEI75010.1): transcriptional regulator. predicted role: regulatory
- BG616_12655 (OEI75011.1): nitronate monooxygenase
- BG616_12660 (OEI75012.1): glutamate racemase
- BG616_12665 (OEI75013.1): hypothetical protein
- BG616_12670 (OEI76650.1): transcriptional regulator. predicted role: regulatory
- BG616_12675 (OEI75014.1): hypothetical protein. predicted role: transport